Organism: Mus musculus
Source: TRRUST v2
Content: regulatory links found by sentence-based text mining and checked by hand

Repressed targets (10):
- Cyp11a1 (cytochrome P450, family 11, subfamily a, polypeptide 1): PMID 9751505
- Rlf (rearranged L-myc fusion sequence): PMID 11861512
- Star (steroidogenic acute regulatory protein): PMID 19822634, 9751505
- Srebf1 (sterol regulatory element binding transcription factor 1): PMID 11713202, 20080977
- Hnf4a (hepatic nuclear factor 4, alpha): PMID 19651776
- Esrrg (estrogen-related receptor gamma): PMID 16314306
- Pparg (peroxisome proliferator activated receptor gamma): PMID 18381063
- Cyp19a1 (cytochrome P450, family 19, subfamily a, polypeptide 1): PMID 11427738
- Sf1 (splicing factor 1): PMID 11384875, 23889939
- Nr5a1 (nuclear receptor subfamily 5, group A, member 1): PMID 10318795

Targets reported both ways (1):
- Pou5f1 (POU domain, class 5, transcription factor 1): PMID 20943815, 19528230

Transcription factor: Nr0b1 (nuclear receptor subfamily 0, group B, member 1)
